Lamc2
Organism: Mus musculus
Protein name: Laminin subunit gamma-2

Receptors in cell-cell communication lists:
1. Itga3 (Integrin alpha-3): listed by Cain 2020, CellTalkDB, ConnectomeDB2025, NicheNet v1, Skelly 2018; inferred from the human pair; PMID 10842354, 16413178, 9624186
2. Itga6 (Integrin alpha-6): listed by Cain 2020, CellTalkDB, ConnectomeDB2025, NicheNet v1, Skelly 2018; inferred from the human pair; PMID 10842354, 16413178
3. Itgb1 (Integrin beta-1): listed by Cain 2020, CellTalkDB, ConnectomeDB2025, NicheNet v1, Skelly 2018; inferred from the human pair; PMID 10842354, 16413178, 9624186
4. Itgb4 (Integrin beta-4): listed by Cain 2020, CellTalkDB, ConnectomeDB2025, NicheNet v1, Skelly 2018; inferred from the human pair; PMID 10842354, 16413178
5. Cd151 (CD151 antigen): listed by Cain 2020, LIANA mouse consensus, NicheNet v1, Skelly 2018; predicted
6. Itga2 (Integrin alpha-2): listed by Cain 2020, NicheNet v1, Skelly 2018; predicted
7. Cd44 (CD44 antigen): listed by CellChatDB v2, LIANA mouse consensus; LAMININ signalling; ecm-receptor; KEGG: mmu04512
8. Col17a1 (Collagen alpha-1(XVII) chain): listed by Cain 2020, Skelly 2018
9. Dag1 (Dystroglycan 1): listed by CellChatDB v2, LIANA mouse consensus; LAMININ signalling; ecm-receptor; KEGG: mmu04512
10. Itga2+Itgb1: listed by CellChatDB v2, LIANA mouse consensus; LAMININ signalling; ecm-receptor; KEGG: mmu04512
11. Itga3+Itgb1: listed by CellChatDB v2, LIANA mouse consensus; LAMININ signalling; ecm-receptor; KEGG: mmu04512
12. Itga6+Itgb1: listed by CellChatDB v2, LIANA mouse consensus; LAMININ signalling; ecm-receptor; KEGG: mmu04512
13. Itga6+Itgb4: listed by CellChatDB v2, LIANA mouse consensus; LAMININ signalling; ecm-receptor; KEGG: mmu04512
14. Itga7+Itgb1: listed by CellChatDB v2, LIANA mouse consensus; LAMININ signalling; ecm-receptor; KEGG: mmu04512
15. Itga9+Itgb1: listed by CellChatDB v2, LIANA mouse consensus; LAMININ signalling; ecm-receptor; KEGG: mmu04512
16. Itgav+Itgb8: listed by CellChatDB v2, LIANA mouse consensus; LAMININ signalling; ecm-receptor; KEGG: mmu04512
17. Itga1+Itgb1: listed by CellChatDB v2; LAMININ signalling; ecm-receptor; KEGG: mmu04512
18. Sv2a (Synaptic vesicle glycoprotein 2A): listed by CellChatDB v2; LAMININ signalling; ecm-receptor; KEGG: mmu04512
19. Sv2b (Synaptic vesicle glycoprotein 2B): listed by CellChatDB v2; LAMININ signalling; ecm-receptor; KEGG: mmu04512
20. Sv2c (Synaptic vesicle glycoprotein 2C): listed by CellChatDB v2; LAMININ signalling; ecm-receptor; KEGG: mmu04512